Organism: Homo sapiens
EC: 2.4.1.41
Location: Golgi apparatus membrane; Single-pass type II membrane protein
General function: Involved in polypeptide N-acetylgalactosaminyltransfera
Specific function: Catalyzes the initial reaction in O-linked oligosaccharide biosynthesis, the transfer of an N-acetyl-D-galactosamine residue to a serine or threonine residue on the protein receptor. Has activity toward non-glycosylated peptides such as Muc5AC, Muc1a and EA2, and no detectable activity with Muc2 and Muc7. Displays enzymatic activity toward the Gal-NAc-Muc5AC glycopeptide, but no detectable activity to mono-GalNAc-glycosylated Muc1a, Muc2, Muc7 and EA2. May play an important role in the initial step of mucin-type oligosaccharide biosynthesis in digestive organs.
Domains: Glycos_transf_2 (PF00535), Ricin_B_lectin (PF00652)

Reactions
UDP-N-acetyl-alpha-D-galactosamine + polypeptide = Uridine 5'-diphosphate + N-acetyl-alpha-D-galactosaminyl-polypeptide (experimental data)
UDP-N-acetyl-D-galactosamine + Protein serine = UDP+Tn antigen (experimental data; R05907)

Associated metabolites
Calcium; Manganese; Uridine diphosphate-N-acetylgalactosamine; Uridine 5'-diphosphate; Lactosamine; UDP-N-acetyl-alpha-D-galactosamine

Pathways
Mucin type O-glycan biosynthesis (map00512); protein glycosylation

Gene Ontology
Biological process: O-glycan processing; post-translational protein modification
Cellular component: Golgi membrane; integral to membrane
Molecular function: polypeptide N-acetylgalactosaminyltransferase activity

References
PMID 14702039, PMID 15489334, PMID 15164053, PMID 12135769

Protein: Polypeptide N-acetylgalactosaminyltransferase 12 (gene GALNT12, UniProt Q8IXK2, HMDBP01007, locus 9q22.33); also called GalNAc-T12, Polypeptide GalNAc transferase 12, Protein-UDP acetylgalactosaminyltransferase 12, UDP-GalNAc:polypeptide N-acetylgalactosaminyltransferase 12, pp-GaNTase 12